Possible Homo sapiens genes, matched automatically to the figure's text: SKP1, DDB1, RBX1, CUL1, FBXW8
Possible Mus musculus genes, matched automatically to the figure's text: Skp1, Ddb1, Rbx1, Cul1, Cul4a, Cul2, Cul4b, Fbxw8, Cul3, Cul7, Cul5

Caption: Schematic overview of cullin-RING E3 ligases (CRLs) and the NEDD8 conjugation pathway. (A) Cullin (CUL) proteins form the scaffold of the CRL E3 ligase complexes. CRL1 and CRL7 use SKP1; CRL2 and CRL5 use both Elongin B and Elongin C; CRL4A and CRL4B use DDB1; and CRL3 uses BTB as substrate adaptors. CRL1 uses F-box proteins; CRL4A and CRL4B use DCAF; CRL2 and CRL5 use SOCSs; and CRL7 uses FBXW8 as substrate binding proteins. CRL1-3, 4A/B and 7 use Rbx1; and CRL5 uses Rbx2 as RING-finger proteins. (B) Conjugation of the Ub-like protein NEDD8 to a cullin protein is required for fully activation of the CRL. The conjugation of NEDD8 occurs in three steps: activation by the NEDD8 activation enzyme (NAE; E1N), transference to the E2 enzyme (E2N), and conjugation of NEDD8 to the cullin protein in the CRL. UBE2F is the major E2N needed for NEDD8 conjugation to CRL5. MLN4924 (Pevonedistat) is a first-in-class inhibitor of E1N that can prevent NEDD8 conjugation to CRLs. Abbreviations: Ub, ubiquitin; RING, really interesting new gene; DDB1, DNA damage-binding protein 1; DCAF, DDB1- and CUL4-associated factor; FBXW8, F-box and WD40 domain 8; BTB, broad-complex, tramtrack, and bric-à-brac; SOCS, suppressor of cytokine signaling.
Paper: Identification of a cullin5-RING E3 ligase transcriptome signature in glioblastoma multiforme. Shuhua Zheng, et al. Aging (Albany NY). 2020 Sep 15;12(17):17380-17392. PMC7521521, F1
Pathway figure: Cullin-RING E3 ligases (CRLs) and the NEDD8 conjugation pathway
